Possible Homo sapiens genes, matched automatically to the figure's text: PLA2G1B, PLA2G2A, PLA2G6, PLA2G3, PLA2G5, PLA2G7, PLA2G10, PLA2G12A, PLA2G12B, PLA2G2C, PLA2G2D, PLA2G2E, PLA2G2F, PLA2G4A, PLA2G4C, PLA2G4D, CUL1, EPHX1, CD302, DBF4, MED1, MED14, MED17, MED23, MED26, MED27, MED7

Caption: Proposed key mechanisms of Methylorubrum extorquens DSM13060 in affecting hormonal signaling of Scots pine and subsequent gene networks. (A) the bacterium induces host CUL1, potentially through phospholipase A2 enzymes or neddylation, which activates auxin signaling by submitting the AUX/IAA repressor to the ubiquitin degradation pathway. (B) Bacterial induction of HYL1 can affect auxin, abscisic acid (ABA) and cytokinin signaling via miRNA and siRNA processing. (C) Developmental genes behind flowering, root hair and lateral root formation are repressed, whereas genes for shoot and root growth are induced in pine seedlings. Biosynthesis genes of flavones are induced, and anthocyanin synthesis genes are repressed. Decreased expression of genes involved in senescence and cell death occurs in colonized seedlings potentially due to production of methyl-esterified 3-hydroxybutyrate oligomers () and ononitol. ALE2 = abnormal leaf shape 2, ARF = auxin-responsive factor, ASK = apoptosis signal-regulating Kinase-1, AUX/IAA = auxin/indole acetic acid, COW1 = phosphatidylinositol transporter, CRSP = CO2response secreted protease, CUL1 = Cullin-1, DCL = dicer-like 1, Pri-miRNA = primary transcript micro-RNA, RBX = RING H2-type domain, RUB = related to ubiquitin, SE = serrate protein, Ub = ubiquitin.
Paper: The meristem-associated endosymbiont Methylorubrum extorquens DSM13060 reprograms development and stress responses of pine seedlings. Janne J Koskimäki, et al. Tree Physiol. 2022 Feb;42(2):391-410. PMC8842435, F9
Pathway figure: Meristem-associated endosymbiont Methylorubrum extorquens DSM13060 reprograms development and stress responses of pine seedlings
